14,15-epoxy-(5Z,8Z,11Z,17Z)-eicosatetraenoate (cpd37567) in ModelSEED biochemistry

formula C20H29O3, charge -1; SMILES CC/C=C\CC1OC1C/C=C\C/C=C\C/C=C\CCCC(=O)[O-]; InChIKey RGZIXZYRGZWDMI-QXBXTPPVSA-M

Synonyms: (+/-)14(15)-EETeTr; (+/-)14(15)-EpETE; (5Z,8Z,11Z)-13-{3-[(2Z)-pent-2-en-1-yl]oxiran-2-yl}trideca-5,8,11-trienoate; (5Z,8Z,11Z,17Z)-14,15-epoxyicosatetraenoate; 14(15)-EETeTr; 14(15)-EETeTr(1-); 14(15)-EpETE; 14(15)-EpETE(1-)

MetaCyc CPD-24707; ChEBI 136443

Formed in:
- O2 + Eicosapentaenoic acid + reduced [NADPH--hemoprotein reductase] <=> H2O + H+ + 14,15-epoxy-(5Z,8Z,11Z,17Z)-eicosatetraenoate + oxidized [NADPH--hemoprotein reductase] (rxn53274)
- O2 + Eicosapentaenoic acid + Reduced flavin <=> H2O + H+ + Flavin + 14,15-epoxy-(5Z,8Z,11Z,17Z)-eicosatetraenoate (rxn59452)
Consumed in:
- H2O + 14,15-epoxy-(5Z,8Z,11Z,17Z)-eicosatetraenoate <=> 14,15-diHETE (rxn60230)